Relations of Homo sapiens GGNBP2 in Comparative Toxicogenomics Database, through Pathway Commons

GGNBP2 is affected by Aflatoxin B2 alpha [PMID 30157460]; FR900359 [PMID 37730182]; Lactic Acid [PMID 30851411]; Resveratrol [PMID 23557933]; aflatoxin B1 [PMID 27153756]; atrazine [PMID 22378314]; benzo[a]pyrene diol epoxide I [PMID 26238291]; caffeine [PMID 35688186]; cisplatin [PMID 27392435]; cobalt dichloride [PMID 19320972, 19376846]; coumarin [PMID 35688186]; dicrotophos [PMID 28302478]; formaldehyde [PMID 27664576]; ribonucleotide; valproic acid [PMID 23179753, 25979313, 29154799].